pyrene
Oreochromis niloticus, Comparative Toxicogenomics Database, MeSH C030984

Pyrene results in increased expression of mRNA:
- CYP1A (PMID 11994790)

Interactions in context:
- pyrene results in increased expression of and results in increased activity of CYP1A protein (PMID 11994790)
